MNXR142865: Beta-casomorphin exchange

Reaction: Casomorphin (MNXM729547) [side 1] = Casomorphin (MNXM729547) [side 2]
Mass and charge balanced. Transport between compartments.
Compounds:
- Casomorphin (MNXM729547; chebi:172843), C44H61N7O11, charge 0, SMILES CCC(C)C(NC(=O)C1CCCN1C(=O)C(CCC(=O)O)NC(=O)C(NC(=O)C(CC1=CC=CC=C1)NC(=O)C1CCCN1C(=O)C(N)CC1=CC=C(O)C=C1)C(C)C)C(=O)O

The same reaction in each source database:
- BiGG EX_CE2915_e (Beta-casomorphin exchange): Beta-casomorphin [model boundary] = Beta-casomorphin [extracellular]
